Clip3: innate immunity interactions
Curated in InnateDB. Organism: Mus musculus.

- Akt2 interacts with Clip3 (physical association). coimmunoprecipitation, fibroblast, PMID 19139280; affinity chromatography technology, PMID 19139280
- Clip3 interacts with Akt1 (physical association). coimmunoprecipitation, fibroblast, PMID 19139280; affinity chromatography technology, PMID 19139280